Organism: Homo sapiens

Regulation collected from pathway and interaction resources:
1. AR (Androgen receptor) regulates transcription of [this gene product] [HTRIdb; PMID 20610535]

Intercellular roles and location: intracellular

Target: CCDC71L
Identifier: Q8N9Z2
Protein name: Coiled-coil domain-containing protein 71L